MNXR130338: reaction in the MetaNetX namespace

Reaction: acetyl-CoA (MNXM1104266) + Paramomycin (MNXM168835) = O-Acetylparamomycin (MNXM168719) + CoA (MNXM727276)
Not balanced or not checked.
EC numbers: 2.3.1

The same reaction in each source database:
- SABIO-RK 11239: Acetyl-CoA + Paramomycin = Coenzyme A + O-Acetylparamomycin
